EC 2.1.1.380: 3-amino-4-hydroxybenzoate 4-O-methyltransferase (BRENDA)
MetaCyc pathways: cremeomycin biosynthesis

Protein:
- creN (A0A0K2JL91); Streptomyces cremeus [Waldman 2015]

Natural substrates and products:
- S-adenosyl-L-methionine + 3-amino-2,4-dihydroxybenzoate -> S-adenosyl-L-homocysteine + 3-amino-2-hydroxy-4-methoxybenzoate; Streptomyces cremeus [Waldman 2015]

Function:
- physiological function (enzyme is involved in cremeomycin biosynthesis); Streptomyces cremeus [Waldman 2015]

Cloning:
- expression in Escherichia coli; Streptomyces cremeus [Waldman 2015]

Names used:
- creN; Streptomyces cremeus [Waldman 2015]

References:
[Waldman 2015] Waldman, A.; Pechersky, Y.; Wang, P.; Wang, J.; Balskus, E. The cremeomycin biosynthetic gene cluster encodes a pathway for diazo formation (2015), ChemBioChem, 16, 2172-2175 .